Organism: Homo sapiens
EC: 3.4.14.10
Specific function: Component of the proteolytic cascade acting downstream of the 26S proteasome in the ubiquitin-proteasome pathway. May be able to complement the 26S proteasome function to some extent under conditions in which the latter is inhibited. Stimulates adipogenesis (By similarity).
Domains: Peptidase_S8 (PF00082), TPPII (PF12580)

Associated metabolites:
Tripeptide

Gene Ontology:
Biological process: protein polyubiquitination; proteolysis
Cellular component: cytoplasm; nuclear body; cytosol; nucleoplasm
Molecular function: tripeptidyl-peptidase activity; serine-type endopeptidase activity; aminopeptidase activity; identical protein binding; endopeptidase activity

References:
PMID 15489334, PMID 19608861, PMID 15057823, PMID 21269460, PMID 24275569, PMID 1840501, PMID 1670990, PMID 1691635, PMID 19747897

Protein: Tripeptidyl-peptidase 2 (gene TPP2, UniProt P29144, HMDBP14588); also called TPP-2, Tripeptidyl aminopeptidase, Tripeptidyl-peptidase II, TPP-II